ILF3: pathway-derived functional interactions
Reactome functional interaction network. Organism: Homo sapiens.

ILF3 acts on and is inhibited (-) by [activation, inhibition] ADAR, BHLHE22, CENPS, CENPX, DNAJC3, DUS2, FAAP100, FAAP20, FAAP24, FANCA, FANCB, FANCC, FANCE, FANCF, FANCG, FANCL, FANCM, FOXF1, HSPA1B, HSPA8, NCK1, NPM1, PRDM8, SPHK1, STAT1, STAT3, TARBP2.
ILF3 is acted on by [expression control] ATF3, MAX, MYC, NFE2, USF1, USF2.
ILF3 is functionally linked, without direction, to [catalysis, inhibition, same complex, shared input] EIF2AK2.
ILF3 is functionally linked, without direction, to [same complex, same reaction, shared input] HOXC8.
ILF3 is functionally linked, without direction, to [same complex] ILF2.
ILF3 is functionally linked, without direction, to [same reaction] HEYL, PRKRA, SNAI1, SP1, ZEB2.